triphenyl(phenylethynyl)phosphonium
Homo sapiens, Comparative Toxicogenomics Database, MeSH C000608764

Triphenyl(phenylethynyl)phosphonium results in decreased expression of protein:
- BRAF, ERBB3, RPS6, SRC, STAT3 (PMID 26984758)

Triphenyl(phenylethynyl)phosphonium results in decreased phosphorylation of protein:
- PTK2 (PMID 26984758)

Interactions in context:
- PTK2 protein modified form results in increased susceptibility to triphenyl(phenylethynyl)phosphonium (PMID 26984758)

Effects on cell and tissue processes:
- triphenyl(phenylethynyl)phosphonium promotes the reaction [Vemurafenib results in increased cell death], in Skin, Cell Line, Tumor (PMID 26984758)
- triphenyl(phenylethynyl)phosphonium results in increased cell death, in Skin, Cell Line, Tumor (PMID 26984758)
- Vemurafenib promotes the reaction [triphenyl(phenylethynyl)phosphonium results in increased cell death], in Skin, Cell Line, Tumor (PMID 26984758)
- triphenyl(phenylethynyl)phosphonium promotes the reaction [PLX 4720 results in decreased cell population proliferation], in Skin, Cell Line, Tumor (PMID 26984758)
- triphenyl(phenylethynyl)phosphonium promotes the reaction [Vemurafenib results in decreased cell population proliferation], in Skin, Cell Line, Tumor (PMID 26984758)
- triphenyl(phenylethynyl)phosphonium results in decreased cell population proliferation, in Skin, Cell Line, Tumor (PMID 26984758)
- Vemurafenib promotes the reaction [triphenyl(phenylethynyl)phosphonium results in decreased cell population proliferation], in Skin, Cell Line, Tumor (PMID 26984758)
- PTK2 protein affects the reaction [triphenyl(phenylethynyl)phosphonium results in decreased wound healing, spreading of cells], in Skin, Cell Line, Tumor (PMID 26984758)
- triphenyl(phenylethynyl)phosphonium results in decreased wound healing, spreading of cells, in Skin, Cell Line, Tumor (PMID 26984758)
